Current Concepts and Advances in Graft-Versus-Host Disease Immunology
Current Concepts and Advances in Graft-Versus-Host Disease Immunology. Geoffrey R. Hill, et al. Annu Rev Immunol. ;39:19-49. PMC8085043, F1

aGVHD (acute GVHD) pathogenesis and treatment. Phase I: GVHD initiation. Pretransplantation conditioning causes barrier integrity loss, gut lumen pathogen-associated molecular pattern (PAMP) translocation, and dying host cell release of damage-associated molecular patterns (DAMPs) that activate host antigen-presenting cells (APCs). Host mucosal-associated invariant T (MAIT) cells produce IL-17A, which prevents intestinal dysbiosis. Activated APCs secrete IL-12, inducing host type 1 innate lymphoid cells (ILC1s) and T cells to release IFN-γ, which upregulates MHC-II on nonprofessional APCs (epithelial and stromal cells). APC activation is suppressed by IL-13-producing ILC2s, or by regulatory T cells (Tregs) utilizing secreted (IL-10) or contact-dependent (CTLA4, granzyme B, CD39) mechanisms, and modified by Siglec G-CD24 pathway agonists (e.g., CD24-Fc) or IL-12 inhibition (ustekinumab). Histone deacetylase inhibitor vorinostat and α−1-antitrypsin inhibit PAMP/DAMP-induced APC proinflammatory cytokine production and costimulation. Phase II: Donor T cell priming. Donor T cell activation follows interaction with recipient hematopoietic APCs [e.g. dendritic cells (DCs)] or nonhematopoietic APCs activated during phase I. Reconstituting donor CD103+ DCs migrate to draining lymph nodes, where they further prime donor T cells. Abatacept (CTLA4-Ig) disrupts Tcell:APC costimulation to inhibit aGVHD. Alloreactive donor T cell expansion is curtailed by early posttransplantation cyclophosphamide (PT-Cy). Phase III: effector responses. Primed T cells differentiate to type 1 T helper (Th1)/type 1 CD8+ T (Tc1) or Th17/Tc17 cells, directed by IL-12 or IL-6, respectively, and are susceptible to the Jak1/2 inhibitor ruxolitinib, IL-12/23p40 (ustekinumab), or IL-6R (tocilizumab) blocking monoclonal antibodies. Th1/Tc1 cells secrete IFN-γ, which is intestinal stem cell cytotoxic, while augmenting the negative regulatory indoleamine-2,3-dioxygenase (IDO) and PD-L1/PD-L2 pathways to restrain aGVHD. Th17/Tc17 cells secrete proinflammatory cytokines that mediate tissue pathology both directly and by recruitment of secondary effectors [e.g., neutrophils, Mφs (macrophages)]. IL-22-secreting ILC3s or exogenous IL-22 supplementation support intestinal stem cell regeneration. Myeloid-derived suppressor cells (MDSCs) suppress T effector functions via an arginase-1-dependent mechanism. Tregs [supported by IL-4-producing natural killer T (NKT) cells and regulatory DC cells (DCregs)] and regulatory type 1 T cells exert multiple pathways to control T effector cells. Abbreviations: cGVHD, chronic GVHD; GM-CSF, granulocyte-macrophage colony-stimulating factor; Tfh, T follicular helper; Tr1, regulatory type 1 T cell. Figure adapted

Possible Homo sapiens genes, matched automatically to the figure's text: GZMB, FAS, ARG1, CTLA4
Possible Mus musculus genes, matched automatically to the figure's text: Fasl, Gzmb, Fas, Ctla4
